A lipid-related gene of Mus musculus (LIPID MAPS Proteome Database).

GO function: lipid binding (IEA)
GO process: lipid transport (IEA); lipoprotein metabolic process (IEA)
GO component: extracellular region (IEA)
Domains: Apolipoprotein L

This is Apol9a, apolipoprotein L 9a (Mus musculus).